Pathway: pentose phosphate pathway
Organism: Caldicellulosiruptor bescii (strain ATCC BAA-1888 / DSM 6725 / KCTC 15123 / Z-1320) (Anaerocellum thermophilum)

Class: Carbohydrate degradation

Sub-pathway: D-glyceraldehyde 3-phosphate and beta-D-fructose 6-phosphate from D-ribose 5-phosphate and D-xylulose 5-phosphate (non-oxidative stage)
Step 2 of 3: Transaldolase, gene tal (Athe_1489), UniProt B9MJS9, EC 2.2.1.2
  D-sedoheptulose 7-phosphate + D-glyceraldehyde 3-phosphate = D-erythrose 4-phosphate + beta-D-fructose 6-phosphate [RHEA:17053]
  Location: Cytoplasm
  Evidence for the pathway: by sequence model
